human milk oligosaccharide degradation locus of Lactobacillus casei (PUL0407)
============================================================

Experimentally studied polysaccharide utilization locus (dbCAN-PUL).
Substrate: human milk oligosaccharide
Direction: degradation
Organism: Lactobacillus casei
Genome: EU670680.1, 425-5007
Loci: lacTEGF
Evidence: primer extension analysis, enzyme activity assay
PMID: 9066115
CAZyme families: GH1
Paper: Establishing a model to study the regulation of the lactose operon in Lactobacillus casei. 9066115, FEMS Microbiol Lett. 1997 Mar 1;148(1):83-9. doi: 10.1111/j.1574-6968.1997.tb10271.x.

The chromosomally encoded lactose-specific phosphoenol pyruvate-dependent phosphotransferase system (PTS) has been investigated in Lactobacillus casei ATCC 393 [pLZ15-] and it was considered an excellent system to study the regulation of the lactose operon. This chromosomal operon has been cloned and sequenced, being 99% homologous to that encoded on the plasmid pLZ64. Expression of the lactose operon in different mutants of L. casei ATCC 393 [pLZ15-] and primer extension analysis revealed that it is subject to a dual regulation: (i) glucose repression possibly mediated by CcpA and PTS elements, and (ii) induction by lactose through transcriptional antitermination.

Genes in order:

lacT, 16-894 (+): LacT
lacE, 1015-2748 (+): transporter, TC 4.A.3.1.3
lacG, 2775-4199 (+): CAZyme, GH1
lacF, 4245-4583 (+): transporter, TC 4.A.3.1.3